Organism: Paenibacillus sp. JDR-2
Source: RegPrecise 3
Regulator type: RNA regulatory element
Size: 17 genes in 5 operons
Method: comparative genomics reconstruction; positions are relative to the first gene's start codon

Regulated operons:
Operon adeC
  Element: TACAATAGAATCCAA... at -209 (score 62.9)
  adeC (Pjdr2_1876): Adenine deaminase (EC 3.5.4.2)
Operon pbuO
  Element: CAGCTAACATCACTA... at -220 (score 56.9)
  pbuO (Pjdr2_0338): Hypoxanthine/guanine permease PbuO
Operon xpt-pbuX
  Element: ATGCATTTTTTAAAA... at -243 (score 76.7)
  xpt (Pjdr2_1053): Xanthine phosphoribosyltransferase (EC 2.4.2.22)
  pbuX (Pjdr2_1054): Xanthine permease
Operon purE-purK-purB-purC-purS-purQ-purL-purF-purM-purN-purH-purD
  Element: CTAAATATGATGAAA... at -288 (score 72.2)
  purE (Pjdr2_0860): Phosphoribosylaminoimidazole carboxylase catalytic subunit (EC 4.1.1.21)
  purK (Pjdr2_0861): Phosphoribosylaminoimidazole carboxylase ATPase subunit (EC 4.1.1.21)
  purB (Pjdr2_0862): Adenylosuccinate lyase (EC 4.3.2.2)
  purC (Pjdr2_0863): Phosphoribosylaminoimidazole-succinocarboxamide synthase (EC 6.3.2.6)
  purS (Pjdr2_0864): Phosphoribosylformylglycinamidine synthase, PurS subunit (EC 6.3.5.3)
  purQ (Pjdr2_0865): Phosphoribosylformylglycinamidine synthase, glutamine amidotransferase subunit (EC 6.3.5.3)
  purL (Pjdr2_0866): Phosphoribosylformylglycinamidine synthase, synthetase subunit (EC 6.3.5.3)
  purF (Pjdr2_0867): Amidophosphoribosyltransferase (EC 2.4.2.14)
  purM (Pjdr2_0868): Phosphoribosylformylglycinamidine cyclo-ligase (EC 6.3.3.1)
  purN (Pjdr2_0869): Phosphoribosylglycinamide formyltransferase (EC 2.1.2.2)
  purH (Pjdr2_0870): IMP cyclohydrolase (EC 3.5.4.10) / Phosphoribosylaminoimidazolecarboxamide formyltransferase (EC 2.1.2.3)
  purD (Pjdr2_0871): Phosphoribosylamine--glycine ligase (EC 6.3.4.13)
Operon pbuG
  Element: CTAATTTAATAATAA... at -253 (score 76.6)
  pbuG (Pjdr2_0851): Hypoxanthine/guanine permease PbuG

Regulon: Purine regulon
Biological process: Purine metabolism
Effector: Adenine; Guanine
Regulator family: RF00167
Regulog: Purine - Bacillales
